6-methoxypodophyllotoxin biosynthesis

Organisms with evidence: Linum nodiflorum, Linum flavum
Source: PlantCyc 17.0

Steps:
1. (-)-yatein + 2-oxoglutarate + dioxygen => (-)-deoxypodophyllotoxin + succinate + CO2 + H2O (EC 1.14.20.8; RXN-16344)
   enzyme: (-)-deoxypodophyllotoxin synthase [Sinopodophyllum hexandrum], encoded by 2-ODD; evidence: PMID 26359402. Note: The 2-ODD gene of Sinopodophyllum hexandrum encodes the enzyme that catalyzes the closing of the central six-membered ring in the aryltetralin scaffold of podophyllotoxin. The gene was identified by looking for a 2-oxoglutarate-dependent dioxygenase-encoding genes whose expression is enhanced in wounded leaves with a similar expression pattern to other genes known to participate in podophyllotoxin biosynthesis. Since feeding studies suggested that (-)-yatein is the native substrate for ring closure, the candidate gene was introduced to Nicotiana benthamiana that was engineered to produce high levels of (-)-yatein. As expected, the compound was consumed in a 2-ODD–dependent fashion, and a computational comparison of metabolite extracts confirmed the accumulation of (-)-deoxypodophyllotoxin in tobacco leaves coexpressing 2-ODD. The gene was then cloned with a His6 tag and expressed in Escherichia coli, and the recombinant protein was purified and characterized. Incubation of 2-ODD with (-)-yatein in the presence of 2-oxoglutarate and Fe2+ yielded (-)-deoxypodophyllotoxin.
2. (-)-deoxypodophyllotoxin + a reduced [NADPH-hemoprotein reductase] + dioxygen => β-peltatin + an oxidized [NADPH-hemoprotein reductase] + H2O (EC 1.14.14; RXN-8735)
   enzyme: deoxypodophyllotoxin 6-hydroxylase [Linum flavum], gene not recorded; inhibited by carbon monoxide; evidence: PMID 11800394. Note: The enzyme activity catalyzing the 6-hydroxylation of deoxypodophyllotoxin to β-peltatin was identified in microsomes of cell-suspension cultures of Linum flavum. The enzyme, i.e. deoxypodophyllotoxin 6-hydroxylase (DOP6H) was characterized as a cytochrome P450-dependent monooxygenase due to the absolute requirement for NADPH and O2 and the specific inhibition by carbon monoxide and cytochrome c. The enzyme did not accept podophyllotoxin indicating that the biosynthetic route towards 6-methoxypodophyllotoxin proceeds via β-peltatin.
3. S-adenosyl-L-methionine + β-peltatin => H+ + β-peltatin-A methyl ether + S-adenosyl-L-homocysteine (EC 2.1.1; RXN-8736)
   enzyme: SAM:β-peltatin 6-O-methyltransferase [Linum nodiflorum], gene not recorded; inhibited by β-peltatin; evidence: PMID 12943762. Note: The enzyme activity catalyzing the 6-methylation of β-peltatin to form β-peltatin-A methylether was identified in cell-suspension cultures of Linum nodiflorum. The enzyme, i.e. SAM:β-peltatin 6-O-methyltransferase (β-pelatatin 6OMT) was partially purified and characterized. The enzyme was inhibited by MnSO4, FeSO4, FeCl3 and ZnSO4.
4. β-peltatin-A methyl ether + dioxygen + a reduced two electron carrier => 6-methoxypodophyllotoxin + H2O + an oxidized electron carrier (EC 1; RXN-8738)
   no enzyme is linked to this step in the database

Genes (1): 2-ODD

Identifier: PWY-5479
Pathway class: Lignan Biosynthesis
Expected taxonomic range: Spermatophyta
References: PMID 15302526, 9615861, 11330705, 16136333, 15818489, 12956064, 12355164, 11800394, 12943762, 11130663

Summary:
General background: Podophyllotoxin is an aryltetralin lignan that has been attracted a lot of attention because of its use in anticancer treatments. Podophyllotoxin is highly toxic and for that reason of limited medicinal use, however it is the starting substance that allows the production of semi-synthetic derivatives such as etoposide and teniposide applied in cancer therapy (reviewed in [PMID 15302526]). The mode of action of these drugs is based on interactions with the DNA/topoisomerase II complexes causing DNA double-strand breaks that are followed by cell arrest in the G2-phase [PMID 9615861]. Although podophyllotoxin and congeners are found in various families of higher plants such as Berberidaceae, Polygalaceae, Apiaceae, Linaceae, Labiaceae and Fabaceae the compound does not accumulate to an exploitable level. The only plants that provide useful amounts of podophyllotoxin are Podophyllum emodi (Indian Podophyllum) and Podophyllum peltatum (American Podophyllum) with 4.3 and 0.25% of dry weight, respectively [PMID 15302526]. The chemical synthesis of podophyllotoxin is possible however not economic yet. That is why podophyllotoxin is still preferably isolated from wild growing Podophyllum species. However, the heavy use of these plants in the past has put them on the list of endangered species and alternative ways of establishing cell and organ cultures are now intensively investigated to prevent the depletion of natural resources [PMID 11330705]. Other approaches to boost the production of podophyllotoxin by adding synthetic or natural elicitors to the cultures such as coronalon and indanoyl-isoleucine [PMID 16136333] and methyl jasmonate (MeJA) [PMID 15818489] have been of moderate success but have proven useful to elucidate the underlying pathways. About the pathway: The biosynthesis of podophyllotoxin is not completely known. Although the late steps in the biosynthesis have been corroborated with enzymatic data the early steps are not well understood. The research of Sakakibara and coworkers [PMID 12956064] points to the lignan yatein as intermediate in the biosynthetic route towards podophyllotoxin and 6-methoxypodophyllotoxin. A synthetic sequence has been proposed that starts with matairesinol and forms yatein in four steps, however, the enzymes catalyzing those reactions remain to be characterized [PMID 12956064]. Nevertheless, the data are supported by the identification of the presumed intermediates in planta (e.g. ). (-)-Matairesinol has been established as direct precursor for podophyllotoxin and yatein was shown to be effectively converted to podophyllotoxin. (-)-Matairesinol if formed through a series of reactions that start with the stereospecific coupling of coniferyl alcohol (see matairesinol biosynthesis) however ferulic acid and methylenedioxy-substituted cinnamic acid could also be incorporated into lignans [PMID 12355164]. The first established enzyme involved in the late steps of the formation of podophyllotoxin and dervatives thereof is deoxypodophyllotoxin 6-hydroxylase (DOP6H). The enzyme, a cytochrome P450-dependent monooxygenase, specifically 6-hydroxylated deoxypodophyllotoxin to β-peltatin indicating that the formation of 6-methoxypodophyllotoxin does not proceed via podophyllotoxin [PMID 11800394]. It appears that podophyllotoxin requires a 7-hydroxylase and is also formed from deoxypodophyllotoxin which ascertaines its function as branching compound for the biosynthesis of those two major lignans. However, the expected cytochrome P450 protein remains to be isolated and characterized. The second enzyme identified in the biosynthetic route is β-peltatin 6-O-methyltransferase (β-pelatatin 6OMT) that has been partially purified from cell-suspension cultures of Linum nodiflorum [PMID 12943762]. The resulting β-peltatin-A methylether is hydroxylated at position 6 to form the corresponding 6-methylpodophyllotoxin. The catalyzing enzyme still remains to be identified. An alternative pathway has been proposed that involves the formation of 7'-hydroxymatairesinol, which is efficiently metabolized into 5-methoxypodophyllotoxin [PMID 11130663] but the actual enzymes involved in this pathway still need to be identified.
